MNXR104567: Alpha-N-acetylgalactosaminide alpha-2,6-sialyltransferase 2

Reaction: CMP (MNXM1103302) + GQ1c (homo sapiens) (MNXM8692) = CMP-N-acetyl-beta-neuraminate (MNXM1103953) + GT1c (homo sapiens) (MNXM11730)
Not balanced or not checked.
Compounds:
- CMP (MNXM1103302; chebi:60377), C9H12N3O8P, charge -2, SMILES NC1=NC(=O)N([C@@H]2O[C@H](COP(=O)([O-])[O-])[C@@H](O)[C@H]2O)C=C1
- GQ1c (homo sapiens) (MNXM8692; biggM:gq1c_hs)
- CMP-N-acetyl-beta-neuraminate (MNXM1103953; chebi:57812), C20H29N4O16P, charge -2, SMILES CC(=O)N[C@H]1[C@H]([C@H](O)[C@H](O)CO)O[C@](OP(=O)([O-])OC[C@H]2O[C@@H](N3C=CC(N)=NC3=O)[C@H](O)[C@@H]2O)(C(=O)[O-])C[C@@H]1O
- GT1c (homo sapiens) (MNXM11730; biggM:gt1c_hs)

The same reaction in each source database:
- BiGG ST6GALNAC27 (Alpha-N-acetylgalactosaminide alpha-2,6-sialyltransferase 2): H+ + CMP C9H12N3O8P + GQ1c (homo sapiens) = CMP-N-acetylneuraminate + GT1c (homo sapiens)
